Cd14
Organism: Mus musculus
Protein name: Monocyte differentiation antigen CD14

Receptors in cell-cell communication lists:
1. Itgb1 (Integrin beta-1): listed by Cain 2020, CellTalkDB, ConnectomeDB2025, LIANA mouse consensus, OmniPath ligrecextra, Skelly 2018; inferred from the human pair; PMID 17274987
2. Itga4 (Integrin alpha-4): listed by Cain 2020, CellTalkDB, ConnectomeDB2025, LIANA mouse consensus, Skelly 2018; inferred from the human pair; PMID 17274987
3. Tlr4 (Toll-like receptor 4): listed by CellTalkDB, LIANA mouse consensus, OmniPath ligrecextra; stimulation; PMID 27986454, 12196527, 11745332, 17535871, 32196115
4. Itgb2 (Integrin beta-2): listed by CellTalkDB, LIANA mouse consensus; PMID 14625477
5. Tlr9 (Toll-like receptor 9): listed by CellTalkDB, LIANA mouse consensus; PMID 21078886
6. A0A0J9YTV4: listed by OmniPath ligrecextra; PMID 32196115, 23350913
7. C3ar1 (C3a anaphylatoxin chemotactic receptor): listed by CellTalkDB; PMID 22232682
8. Cd55 (Complement decay-accelerating factor, GPI-anchored): listed by CellTalkDB; PMID 10219599
9. D3YYP8: listed by OmniPath ligrecextra; PMID 32196115, 11745332, 16189514
10. Itga4+Itgb1: listed by Baccin 2020; membrane ligand; curators' verdict: correct; PMID 17274987
11. Ly96 (Lymphocyte antigen 96): listed by CellTalkDB; PMID 14517279, 28115037
12. Q792F9: listed by OmniPath ligrecextra; PMID 17274987
13. Ripk1 (Receptor-interacting serine/threonine-protein kinase 1): listed by LIANA mouse consensus
14. Tlr1 (Toll-like receptor 1): listed by LIANA mouse consensus
15. Tlr2 (Toll-like receptor 2): listed by CellTalkDB; PMID 28765651
16. Tlr3 (Toll-like receptor 3): listed by CellTalkDB; PMID 16473828
17. Tlr6 (Toll-like receptor 6): listed by LIANA mouse consensus